VEGFD
Type: protein
Organism: Homo sapiens
Identifier: O43915
Protein name: Vascular endothelial growth factor D

Targets:
1. VEGFD up-regulates Angiogenesis (phenotype) (indirect). PMID 17326328
2. VEGFD up-regulates FLT4 by binding. PMID 9435229
3. VEGFD up-regulates KDR by binding. PMID 9435229